Pathway figure: Scaffold Proteins: Hubs for Controlling the Flow of Cellular Information
Paper: Scaffold Proteins: Hubs for Controlling the Flow of Cellular Information. Matthew C. Good, et al. Science. ;332(6030):680-686. PMC3117218, F1

Caption: A) Spatial organization is necessary to achieve high fidelity intracellular information transfer. Proteins can be assembled into specific complexes by compartmentalization (organelle targeting), membrane localization, and by scaffold proteins. B) Intracellular signaling pathways often use scaffold proteins. Canonical examples include Ste5, essential to the yeast mating MAPK pathway, and KSR, which directs signaling in the mammalian Ras-Raf-MEK-MAPK pathway. C) Scaffold proteins also play an important role in organizing cell-cell communication junctions, such as neuronal synapses. The PDZ scaffold, PSD-95, controls NMDA and AMPA glutamate receptor targeting to the synapse. D) Assembly line processes such as protein folding use scaffold proteins. The HOP protein promotes transfer of unfolded proteins between Hsp70 and Hsp90 chaperones.
